A KEGG ortholog group

[Functional classification]
- KEGG Orthology (KO) > Brite Hierarchies > Protein families: signaling and cellular processes > Secretion system
- Secretion system > Type III secretion system > Type III secretion core apparatus

Name of this ortholog: type III secretion system protein
KEGG ortholog K22511
Symbol: invE

[References]
- Ginocchio C et al. Identification and molecular characterization of a Salmonella typhimurium gene involved in triggering the internalization of salmonellae into cultured epithelial cells. Proc Natl Acad Sci U S A 89:5976-80 (1992) PMID:1631083
